Riboflavin biosynthesis in Glaesserella parasuis serovar 5 (strain SH0165) (Haemophilus parasuis)

Class: Cofactor biosynthesis

Sub-pathway: riboflavin from 2-hydroxy-3-oxobutyl phosphate and 5-amino-6-(D-ribitylamino)uracil
Step 1 of 2: 6,7-dimethyl-8-ribityllumazine synthase, gene ribH (HAPS_1137), UniProt B8F5Z8, EC 2.5.1.78
  (2S)-2-hydroxy-3-oxobutyl phosphate + 5-amino-6-(D-ribitylamino)uracil = 6,7-dimethyl-8-(1-D-ribityl)lumazine + phosphate + 2 H2O + H(+) [RHEA:26152]
  Evidence for the pathway: by sequence model
